EC 1.1.1.122: D-threo-aldose 1-dehydrogenase (BRENDA)
Reaction: a D-threo-aldose + NAD+ = a D-threo-aldono-1,5-lactone + NADH + H+
Class: Oxidoreductases > Acting on the CH-OH group of donors > With NAD+ or NADP+ as acceptor
Synonyms: (2S,3R)-aldose dehydrogenase, FDH, L-fucose (D-arabinose) dehydrogenase, L-fucose dehydrogenase, Sso1300
KEGG pathways: Ascorbate and aldarate metabolism; Biosynthesis of secondary metabolites; Fructose and mannose metabolism; Galactose metabolism; Microbial metabolism in diverse environments; Pentose and glucuronate interconversions
MetaCyc pathways: D-galactose degradation II; D-xylose degradation IV; D-xylose degradation V; L-ascorbate biosynthesis I (plants, L-galactose pathway); L-fucose degradation II
BRENDA pathways: ascorbate metabolism; degradation of pentoses

Protein in Agrobacterium tumefaciens: studied in [Itoh 1994, Tsuji 1992]
Natural substrates and products in Agrobacterium tumefaciens: 6-deoxy-L-galactose + NAD+ -> 6-deoxy-L-galactono-1,5-lactone + NADH (i.e. L-fucose) [Itoh 1994, Tsuji 1992]; D-arabinose + NAD+ -> D-arabinono-1,4-lactone + NADH (74.5% of the activity compared to L-fucose) [Itoh 1994]; L-galactose + NAD+ -> L-galactono-1,5-lactone + NADH (59.6% of the activity compared to L-fucose) [Itoh 1994]; D-arabinose + NAD+ -> D-arabinono-1,4-lactone + NADH (71% of the activity compared to L-fucose) [Tsuji 1992]; L-galactose + NAD+ -> L-galactono-1,5-lactone + NADH (57% of the activity compared to L-fucose) [Tsuji 1992]
Substrates and products in Agrobacterium tumefaciens: D-galactose + NAD+ <=> D-galactono-1,5-lactone + NADH + H+ [Itoh 1994]; fuconolactone + NADPH + H+ -> L-fucose + NADP+ [Itoh 1994, Tsuji 1992]
Cofactors in Agrobacterium tumefaciens: NAD+ (also able to use NADP+) [Itoh 1994, Tsuji 1992]; NADP+ (30% of the activity compared to NAD+, L-fucose dehydrogenation) [Tsuji 1992]
Inhibitors (-) in Agrobacterium tumefaciens: Cu2+ (80% inhibition) [Itoh 1994]; Hg2+ (complete inhibition) [Itoh 1994]; p-chloromercuribenzoate (90% inhibition) [Itoh 1994]; Zn2+ (40% inhibition) [Itoh 1994]; Cu2+ (complete inhibition at 1 mM) [Tsuji 1992]; Hg2+ (complete inhibition at 1 mM) [Tsuji 1992]; N-ethylmaleimide (strong inhibition at 0.1 mM) [Tsuji 1992]; p-chloromercuribenzoate (strong inhibition at 0.1 mM) [Tsuji 1992]
KM in Agrobacterium tumefaciens: 0.6 mM for NADP+ [Itoh 1994]; 1.89 mM for NAD+ [Itoh 1994]; 11.1 mM for D-galactose [Itoh 1994]; 12.8 mM for 6-deoxy-L-galactose [Itoh 1994]; 34.4 mM for D-arabinose [Itoh 1994]; 0.02 mM for NADP+ [Tsuji 1992]; 0.61 mM for NAD+ [Tsuji 1992]; 3 mM for 6-deoxy-L-galactose [Tsuji 1992]; 14.3 mM for D-arabinose [Tsuji 1992]
Specific activity in Agrobacterium tumefaciens: 1.88 µmol/min/mg (crude enzyme, cells grown in sucrose-containing medium) [Itoh 1994]; 375 µmol/min/mg (purified enzyme) [Itoh 1994]; 53 µmol/min/mg (purified enzyme) [Tsuji 1992]
Source tissue in Agrobacterium tumefaciens: cell culture [Itoh 1994, Tsuji 1992]
Subunits in Agrobacterium tumefaciens: dimer (1 * 37000 + 1 * 28000, SDS-PAGE) [Tsuji 1992]
Molecular weight in Agrobacterium tumefaciens: 100000 Da (gel filtration) [Itoh 1994]; 28000 Da (1 * 37000 + 1 * 28000, SDS-PAGE) [Tsuji 1992]; 37000 Da (1 * 37000 + 1 * 28000, SDS-PAGE) [Tsuji 1992]; 64000 Da (gel filtration) [Tsuji 1992]
pH optimum in Agrobacterium tumefaciens: 9-10 [Itoh 1994]
pH range in Agrobacterium tumefaciens: 7-9 (active within) [Tsuji 1992]
Temperature optimum in Agrobacterium tumefaciens: 40-50 °C [Itoh 1994]
pH stability in Agrobacterium tumefaciens: 7.5-9 (stable within) [Itoh 1994]; 7.5-9.5 (stable within) [Tsuji 1992]
Thermal stability in Agrobacterium tumefaciens: 40 °C (stable at) [Itoh 1994]; 45 °C (stable up to) [Tsuji 1992]
Stability in Agrobacterium tumefaciens: sensitive to repeated freezing and thawing [Tsuji 1992]
Storage in Agrobacterium tumefaciens: -30°C, 6 months [Tsuji 1992]
Purification in Agrobacterium tumefaciens: to homogeneity, chromatography techniques [Itoh 1994, Tsuji 1992]
Application in Agrobacterium tumefaciens: analysis (determination of bound-fucose in biological materials by a coupled enzymatic method in a single buffer system) [Tsuji 1992]

Protein in Ovis aries aries: sheep [Mobley 1978, Mobley 1975]
Natural substrates and products in Ovis aries aries: 6-deoxy-L-galactose + NAD+ -> 6-deoxy-L-galactono-1,5-lactone + NADH (i.e. L-fucose) [Mobley 1978, Mobley 1975]; L-galactose + NAD+ -> L-galactono-1,5-lactone + NADH [Mobley 1978]; 2-deoxy-D-ribose + NAD+ -> ? + NADH (10% of the activity compared to L-fucose or D-arabinose) [Mobley 1975]; 6-deoxy-L-galactose + NAD+ -> 6-deoxy-L-galactono-1,5-lactone + NADH (ordered bi-bi-reaction mechanism) [Mobley 1975]; D-arabinose + NAD+ -> D-arabinono-1,4-lactone + NADH [Mobley 1975]
Cofactors in Ovis aries aries: NAD+ [Mobley 1978, Mobley 1975]
Activators (+) in Ovis aries aries: KNO3 (activation at 1-1.3 M, optimal pH shifts to 9-9.5) [Mobley 1978]; NaBr (activation at 1-1.3 M, optimal pH shifts to 9-9.5) [Mobley 1978]; NaCl (activation at 1-1.3 M, optimal pH shifts to 9-9.5) [Mobley 1978]; NaNO3 (activation at 1-1.3 M, optimal pH shifts to 9-9.5) [Mobley 1978]; Tris-HCl (activation at 1-1.3 M, optimal pH shifts to 9-9.5) [Mobley 1978]
Inhibitors (-) in Ovis aries aries: ADP (slight inhibition) [Mobley 1978]; ATP (slight inhibition) [Mobley 1978]; NADH (Ki: 0.04 mM) [Mobley 1978]
KM in Ovis aries aries: 0.2 mM for L-galactose [Mobley 1978]; 0.01 mM for NAD+ (at pH 10.4) [Mobley 1975]; 0.04 mM for NAD+ (at pH 8.6) [Mobley 1975]; 0.07 mM for 6-deoxy-L-galactose (at pH 8.6) [Mobley 1975]; 0.4 mM for D-arabinose (at pH 8.6) [Mobley 1975]; 1.5 mM for 6-deoxy-L-galactose (at pH 10.4) [Mobley 1975]; 7.3 mM for D-arabinose (at pH 10.4) [Mobley 1975]
Source tissue in Ovis aries aries: liver [Mobley 1978, Mobley 1975]
Subunits in Ovis aries aries: x * 30000, SDS-PAGE, x * 35000, guanidinium-HCl gel filtration [Mobley 1978]
Molecular weight in Ovis aries aries: 30000 Da (x * 30000, SDS-PAGE, x * 35000, guanidinium-HCl gel filtration) [Mobley 1978]; 35000 Da (x * 30000, SDS-PAGE, x * 35000, guanidinium-HCl gel filtration) [Mobley 1978]; 82000-123000 Da (sedimentation equilibrium analysis: 123000 Da, gel filtration: 82000 Da) [Mobley 1978]; 96000 Da (electro focusing) [Mobley 1975]
pH optimum in Ovis aries aries: 10.4 (ionic strength: 0.05) [Mobley 1975]
Thermal stability in Ovis aries aries: 25 °C (at pH 7.2: half-life: 1.8 days) [Mobley 1978]; 60 °C (at pH 7.2, half-life: 25 min without added NAD+, half-life: 35 min including added NAD+, at pH 8.5: activity more rapidly lost) [Mobley 1978]; 60 °C (stable up to) [Mobley 1975]
Stability in Ovis aries aries: NAD+ stabilizes [Mobley 1978]; stable to refrigeration at 5°C for a week [Mobley 1975]
Storage in Ovis aries aries: 4°C, pH 7.2, half-life: 39 days [Mobley 1978]; -20°C, minimum concentration: 1 mg/ml protein, 1 month [Mobley 1975]
Purification in Ovis aries aries: to homogeneity, chromatography techniques [Mobley 1978, Mobley 1975]

Protein in Acinetobacter sp.: studied in [Ohshiro 2014]
Natural substrates and products in Acinetobacter sp.: L-fucose + NADP+ -> L-fuconolactone + NADPH + H+ (100% activity) [Ohshiro 2014]
Substrates and products in Acinetobacter sp.: D-arabinose + NADP+ -> D-arabinolactone + NADPH + H+ (good substrate with 65% activity compared to L-fucose) [Ohshiro 2014]; L-fucose + NAD+ -> L-fuconolactone + NADH + H+ [Ohshiro 2014]; L-fucose + NADP+ -> L-fuconolactone + NADPH + H+ (good substrate) [Ohshiro 2014]; L-galactose + NADP+ -> ? (L-galactose is a poor substrate with 11% activity compared to L-fucose) [Ohshiro 2014]; no activity with D-glucose, D-fructose, D-galactose, L-arabinose, D-mannose, L-rhamnose, D-xylose, maltose, sucrose, and lactose [Ohshiro 2014]
Cofactors in Acinetobacter sp.: NAD+ (the enzyme acts on both NAD+ and NADP+ in similar manner) [Ohshiro 2014]; NADP+ (the enzyme acts on both NAD+ and NADP+ in similar manner) [Ohshiro 2014]
Inhibitors (-) in Acinetobacter sp.: Ag+ (complete inhibition at 1 mM) [Ohshiro 2014]; Co2+ (complete inhibition at 1 mM) [Ohshiro 2014]; Cu2+ (complete inhibition at 1 mM) [Ohshiro 2014]; EDTA [Ohshiro 2014]; Hg2+ (complete inhibition at 1 mM) [Ohshiro 2014]; N-ethylmaleimide [Ohshiro 2014]
KM in Acinetobacter sp.: 1.7 mM for NADP+ (at pH 8.0 and 37°C) [Ohshiro 2014]; 2.6 mM for L-fucose (at pH 8.0 and 37°C) [Ohshiro 2014]; 2.7 mM for NAD+ (at pH 8.0 and 37°C) [Ohshiro 2014]
Specific activity in Acinetobacter sp.: 2.3 µmol/min/mg (cell-free extract, at pH 8.0 and 37°C) [Ohshiro 2014]; 217 µmol/min/mg (after 94.3fold purification, at pH 8.0 and 37°C) [Ohshiro 2014]
Subunits in Acinetobacter sp.: monomer (1 * 25000, SDS-PAGE) [Ohshiro 2014]
Molecular weight in Acinetobacter sp.: 23000 Da (gel filtration) [Ohshiro 2014]; 25000 Da (1 * 25000, SDS-PAGE) [Ohshiro 2014]
pH optimum in Acinetobacter sp.: 8 [Ohshiro 2014]
Temperature optimum in Acinetobacter sp.: 50 °C [Ohshiro 2014]
pH stability in Acinetobacter sp.: 6-10 (the enzyme is stable between pH 6.0 and 10.0 for 60 min) [Ohshiro 2014]
Thermal stability in Acinetobacter sp.: 35 °C (the enzyme is stable below 35°C for 60 min) [Ohshiro 2014]
Purification in Acinetobacter sp.: DEAE-Sepharose column chromatography, phenyl-Toyopearl column chromatography, Q-Sepharose column chromatography, Superdex 200HR gel filtration, and Mono Q column chromatography [Ohshiro 2014]
Names used in Acinetobacter sp.: L-fucose dehydrogenase [Ohshiro 2014]

Protein in Trinickia caryophylli: studied in [Sasajima 1979]
Natural substrates and products in Trinickia caryophylli: 6-deoxy-L-galactose + NAD+ -> 6-deoxy-L-galactono-1,5-lactone + NADH (73% of the activity compared to D-arabinose or L-xylose) [Sasajima 1979]; 6-deoxy-L-galactose + NAD+ -> 6-deoxy-L-galactono-1,5-lactone + NADH (i.e. L-fucose) [Sasajima 1979]; D-arabinose + NAD+ -> D-arabinono-1,4-lactone + NADH (100% activity) [Sasajima 1979]; D-ribose + NAD+ -> ? + NADH (8% of the activity compared to D-arabinose or L-xylose) [Sasajima 1979]; D-xylose + NAD+ -> D-xylono-1,5-lactone + NADH + H+ (9% of the activity compared to D-arabinose or L-xylose) [Sasajima 1979]; L-glucose + NAD+ -> L-glucono-1,5-lactone + NADH (68% of the activity compared to D-arabinose or L-xylose) [Sasajima 1979]; L-xylose + NAD+ -> L-xylono-1,5-lactone + NADH (100% activity) [Sasajima 1979]
Cofactors in Trinickia caryophylli: NAD+ (also able to use NADP+) [Sasajima 1979]; NADP+ (10-20% of the activity compared to NAD+) [Sasajima 1979]
Inhibitors (-) in Trinickia caryophylli: D-galactose (79% inhibition of L-glucose oxidation) [Sasajima 1979]; D-glucose (competitive inhibition of L-glucose oxidation, Ki: 130 mM) [Sasajima 1979]; L-arabinose (74% inhibition of L-glucose oxidation) [Sasajima 1979]; L-rhamnose (74% inhibition of L-glucose oxidation) [Sasajima 1979]
KM in Trinickia caryophylli: 2.1 mM for 6-deoxy-L-galactose [Sasajima 1979]; 2.8 mM for D-arabinose [Sasajima 1979]; 4.5 mM for L-Xylose [Sasajima 1979]; 15 mM for L-Glucose [Sasajima 1979]
Specific activity in Trinickia caryophylli: 3.66 µmol/min/mg (purified enzyme) [Sasajima 1979]
Source tissue in Trinickia caryophylli: cell culture [Sasajima 1979]
Molecular weight in Trinickia caryophylli: 71000 Da (gel filtration) [Sasajima 1979]
pH optimum in Trinickia caryophylli: 10 [Sasajima 1979]
Stability in Trinickia caryophylli: crude enzyme preparations stable, purified enzyme very unstable [Sasajima 1979]
Storage in Trinickia caryophylli: 4°C, 50% loss of activity within 1 month [Sasajima 1979]
Purification in Trinickia caryophylli: to homogeneity, chromatography techniques [Sasajima 1979]

Protein in Sus scrofa: porcine [Schacter 1969]
Natural substrates and products in Sus scrofa: 3-amino-3-deoxy-D-arabinose + NAD+ -> 3-amino-3-deoxy-D-arabino-1,5-lactone + NADH (15% of the activity compared to L-fucose) [Schacter 1969]; 6-deoxy-L-galactose + NAD+ -> 6-deoxy-L-galactono-1,5-lactone + NADH (i.e. L-fucose) [Schacter 1969]; D-arabinose + NAD+ -> D-arabinono-1,4-lactone + NADH (66% of the activity compared to L-fucose) [Schacter 1969]; D-lyxose + NAD+ -> ? + NADH (4% of the activity compared to L-fucose) [Schacter 1969]; L-galactose + NAD+ -> L-galactono-1,5-lactone + NADH (13% of the activity compared to L-fucose) [Schacter 1969]; L-xylose + NAD+ -> L-xylono-1,5-lactone + NADH (4% of the activity compared to L-fucose) [Schacter 1969]
Substrates and products in Sus scrofa: 3-amino-3-deoxy-D-arabinose + NAD+ <=> 3-amino-3-deoxy-D-arabino-1,5-lactone + NADH + H+ [Schacter 1969]
Cofactors in Sus scrofa: NAD+ (NAD-specific) [Schacter 1969]
Activators (+) in Sus scrofa: hydroxylamine (stimulation at high concentrations) [Schacter 1969]
Inhibitors (-) in Sus scrofa: 3-Amino-3-deoxy-D-arabinose [Schacter 1969]; D-arabinose (competitive inhibition of L-fucose oxidation at 2.5 mM) [Schacter 1969]; p-hydroxymercuribenzoate (20% loss of activity, saturated) [Schacter 1969]; sodium iodoacetate (20% loss of activity at 20 mM, pH 8.0) [Schacter 1969]
KM in Sus scrofa: 0.02 mM for NAD+ [Schacter 1969]; 0.32 mM for 6-deoxy-L-galactose [Schacter 1969]; 2.1 mM for D-arabinose [Schacter 1969]; 8 mM for L-galactose [Schacter 1969]; 8 mM for 3-Amino-3-deoxy-D-arabinose [Schacter 1969]; 44 mM for L-Xylose [Schacter 1969]; 48 mM for D-Lyxose [Schacter 1969]
Specific activity in Sus scrofa: 433 µmol/min/mg (purified enzyme) [Schacter 1969]
Source tissue in Sus scrofa: liver [Schacter 1969]
pH optimum in Sus scrofa: 8.7 [Schacter 1969]
Purification in Sus scrofa: to homogeneity, chromatography steps, preparative gel electrophoresis [Schacter 1969]

Protein in Oryctolagus cuniculus: rabbit [Endo 1979]
Natural substrates and products in Oryctolagus cuniculus: 6-deoxy-L-galactose + NAD+ => 6-deoxy-L-galactono-1,5-lactone + NADH (irreversible because of spontaneous conversion to L-fuconic acid during incubation) [Endo 1979]; 6-deoxy-L-galactose + NAD+ => 6-deoxy-L-galactono-1,5-lactone + NADH (i.e. L-fucose) [Endo 1979]; D-arabinose + NAD+ -> D-arabinono-1,4-lactone + NADH (84% of the activity compared to L-fucose) [Endo 1979]; D-xylose + NAD+ -> D-xylono-1,5-lactone + NADH + H+ (2.1% of the activity compared to L-fucose) [Endo 1979]
Cofactors in Oryctolagus cuniculus: NAD+ (NAD-specific) [Endo 1979]
Inhibitors (-) in Oryctolagus cuniculus: Cd2+ (inhibitory) [Endo 1979]; Hg2+ [Endo 1979]; iodoacetic acid (10% inhibition at 1 mM) [Endo 1979]; p-chloromercuribenzoate (48% inhibition at 1 mM) [Endo 1979]
KM in Oryctolagus cuniculus: 0.07 mM for NAD+ [Endo 1979]; 0.15 mM for 6-deoxy-L-galactose [Endo 1979]; 1.4 mM for D-arabinose [Endo 1979]
Specific activity in Oryctolagus cuniculus: 1.03 µmol/min/mg (purified enzyme) [Endo 1979]
Source tissue in Oryctolagus cuniculus: liver [Endo 1979]
Molecular weight in Oryctolagus cuniculus: 92000 Da (gel filtration) [Endo 1979]
pH optimum in Oryctolagus cuniculus: 10 [Endo 1979]
Temperature optimum in Oryctolagus cuniculus: 50 °C [Endo 1979]
pH stability in Oryctolagus cuniculus: 5-12 (stable between) [Endo 1979]
Thermal stability in Oryctolagus cuniculus: 50 °C (half-life: 30 min) [Endo 1979]
Storage in Oryctolagus cuniculus: -20°C, presence of NAD+, 1 year [Endo 1979]
Purification in Oryctolagus cuniculus: to homogeneity, chromatography steps, preparative gel electrophoresis, affinity chromatography [Endo 1979]

Protein in Pseudomonas sp.: strain no. 1143 [Yamamoto-Otake 1994]; No. 1143 [Bakke 2002]; fdh (Q52472) [Seydametova 2019]
Natural substrates and products in Pseudomonas sp.: 6-deoxy-L-galactose + NAD+ -> 6-deoxy-L-galactono-1,5-lactone + NADH (i.e. L-fucose) [Yamamoto-Otake 1994]
Substrates and products in Pseudomonas sp.: fuconolactone + NADPH + H+ -> L-fucose + NADP+ [Bakke 2002]
Cofactors in Pseudomonas sp.: NADPH [Bakke 2002]
Subunits in Pseudomonas sp.: monomer (1 * 63000, SDS-PAGE) [Seydametova 2019]
Molecular weight in Pseudomonas sp.: 63000 Da (SDS-PAGE) [Seydametova 2019]
Thermal stability in Pseudomonas sp.: thermal stability of the enzyme is increased by means of dextran-modification or addition of chelating reagents at high concentrations [Bakke 2002]; 50 °C (pH 9, 10 min, nonconjugated enzyme is completely inactivated, enzyme conjugated with dextran retains 28% of its activity, 17% loss of activity in presence of 100 mM EDTA, 27% loss of activity in presence of 50 mM trans-1,2-diaminocyclohexane-N,N,N‘,N‘-tetracetic acid, 16% loss of activity in presence of 100 mM citric acid, 50% loss of activity in presence of 50 mM malic acid, 51% loss of activity in presence of 50 mM itaconic acid, 33% loss of activity in presence of 50 mM Mg*EDTA) [Bakke 2002]
Stability in Pseudomonas sp.: thermal stability of the enzyme is increased by means of dextran-modification or addition of chelating reagents at high concentrations [Bakke 2002]
Cloning in Pseudomonas sp.: expression in Escherichia coli [Yamamoto-Otake 1994]; overexpressed in Escherichia coli as 6×His-tagged protein [Seydametova 2019]
Purification in Pseudomonas sp.: Ni2+ affinity chromatography [Seydametova 2019]
Application in Pseudomonas sp.: biotechnology (the purified alpha1,2-fucosidase and L-fucose dehydrogenase have sufficiently high activities in phosphate-buffered saline (pH 7.0) at 37 °C, making it possible to develop a one-pot method for the quantitative determination of 2'-fucosyllactose in fermentation samples. The application of this method is more convenient for quantifying 2'-fucosyllactose in a variety of samples that may be obtained from different phases of the biotechnological production of this oligosaccharide. The method is useful for simple and rapid screening of active variants during the development of any industrially important microbial strain producing 2'-fucosyllactose) [Seydametova 2019]; diagnostics (the purified alpha1,2-fucosidase and L-fucose dehydrogenase have sufficiently high activities in phosphate-buffered saline (pH 7.0) at 37 °C, making it possible to develop a one-pot method for the quantitative determination of 2'-fucosyllactose in fermentation samples. The application of this method is more convenient for quantifying 2'-fucosyllactose in a variety of samples that may be obtained from different phases of the biotechnological production of this oligosaccharide. The method is useful for simple and rapid screening of active variants during the development of any industrially important microbial strain producing 2'-fucosyllactose) [Seydametova 2019]
Names used in Pseudomonas sp.: FDH [Yamamoto-Otake 1994, Bakke 2002]; L-fucose dehydrogenase [Seydametova 2019]

Protein in Aureobasidium pullulans: studied in [Guimaraes 1989]
Natural substrates and products in Aureobasidium pullulans: 6-deoxy-L-galactose + NAD+ -> 6-deoxy-L-galactono-1,5-lactone + NADH (i.e. L-fucose) [Guimaraes 1989]; D-arabinose + NAD+ -> D-arabinono-1,4-lactone + NADH [Guimaraes 1989]; L-galactose + NAD+ -> L-galactono-1,5-lactone + NADH [Guimaraes 1989]
Cofactors in Aureobasidium pullulans: NAD+ (NAD-specific) [Guimaraes 1989]
Inhibitors (-) in Aureobasidium pullulans: heavy metal ions (strong inhibition) [Guimaraes 1989]; thiol reagents (strong inhibition) [Guimaraes 1989]
KM in Aureobasidium pullulans: 0.33 mM for NAD+ [Guimaraes 1989]; 1.96 mM for 6-deoxy-L-galactose [Guimaraes 1989]; 40 mM for D-arabinose [Guimaraes 1989]; 50 mM for L-galactose [Guimaraes 1989]
Source tissue in Aureobasidium pullulans: cell culture (inducible) [Guimaraes 1989]
Subunits in Aureobasidium pullulans: monomer (1 * 40000, SDS-PAGE) [Guimaraes 1989]
Molecular weight in Aureobasidium pullulans: 40000 Da (gel filtration) [Guimaraes 1989]
pH optimum in Aureobasidium pullulans: 10.5 [Guimaraes 1989]
Thermal stability in Aureobasidium pullulans: 4 °C (rapid loss of activity) [Guimaraes 1989]
Storage in Aureobasidium pullulans: -20°C, 2 months [Guimaraes 1989]
Purification in Aureobasidium pullulans: to homogeneity, chromatography techniques [Guimaraes 1989]

Protein in Saccharolobus solfataricus: araDH (Q97YM2) [Brouns 2007, Brouns 2006]
Substrates and products in Saccharolobus solfataricus: 6-deoxy-L-galactose + NAD+ -> 6-deoxy-L-galactono-1,5-lactone + NADH (i.e. L-fucose. The enzyme is specific for sugars with D-arabinose-type hydroxyl group stereo-configurations at C3 and C4. This configuration is shared among the hexoses L-fucose (6-deoxy-L-galactose) and L-galactose, and the pentose D-ribose. Although the highest activity is observed with L-fucose in combination with NAD+, the remaining sugars are oxidized at higher rates using NADP+) [Brouns 2007]; 6-deoxy-L-galactose + NAD+ -> 6-deoxy-L-galactono-1,5-lactone + NADH (i.e. L-fucose) [Brouns 2006]
Cofactors in Saccharolobus solfataricus: NAD+ (the enzyme is specific for sugars with D-arabinose-type hydroxyl group stereo-configurations at C3 and C4. This configuration is shared among the hexoses L-fucose (6-deoxy-L-galactose) and L-galactose, and the pentose D-ribose. Although the highest activity is observed with L-fucose in combination with NAD+, the remaining sugars are oxidized at higher rates using NADP+) [Brouns 2007]; NAD+ [Brouns 2006]
Metals and ions in Saccharolobus solfataricus: Zn2+ (contains two endogenous zinc ions per subunit.A zinc ion is bound in the loop that protrudes from the catalytic domain. This zinc is tetrahedrally coordinated by residues D94, C97, C100 and C108) [Brouns 2007]; Zn2+ (contains two zinc ions per monomer) [Brouns 2006]
Subunits in Saccharolobus solfataricus: homotetramer [Brouns 2007]; tetramer (4 * 37291, calculated from sequence) [Brouns 2006]
Molecular weight in Saccharolobus solfataricus: 37291 Da (4 * 37291, calculated from sequence) [Brouns 2006]; 149700 Da (mass spectrometry) [Brouns 2006]
pH optimum in Saccharolobus solfataricus: 7.5 (assay at) [Brouns 2006]
Temperature optimum in Saccharolobus solfataricus: 80 °C (assay at) [Brouns 2006]
Thermal stability in Saccharolobus solfataricus: 85 °C (half-life: 42 min) [Brouns 2006]; 90 °C (half-life: 26 min) [Brouns 2006]
Crystal structure in Saccharolobus solfataricus: the structure is solved to a resolution of 1.80 A by single-wavelength anomalous diffraction and phased using the two endogenous zinc ions per subunit. The structure reveals a catalytic and cofactor binding domain [Brouns 2007]
Cloning in Saccharolobus solfataricus: expression in Escherichia coli [Brouns 2006]
Names used in Saccharolobus solfataricus: Sso1300 (locus name) [Brouns 2006]

Protein in Agrobacterium tumefaciens K-28: studied in [Itoh 1994]
Natural substrates and products in Agrobacterium tumefaciens K-28: 6-deoxy-L-galactose + NAD+ -> 6-deoxy-L-galactono-1,5-lactone + NADH (i.e. L-fucose) [Itoh 1994]; D-arabinose + NAD+ -> D-arabinono-1,4-lactone + NADH (74.5% of the activity compared to L-fucose) [Itoh 1994]; L-galactose + NAD+ -> L-galactono-1,5-lactone + NADH (59.6% of the activity compared to L-fucose) [Itoh 1994]
Substrates and products in Agrobacterium tumefaciens K-28: D-galactose + NAD+ <=> D-galactono-1,5-lactone + NADH + H+ [Itoh 1994]; fuconolactone + NADPH + H+ -> L-fucose + NADP+ [Itoh 1994]

Protein in Acinetobacter sp. SA-134: studied in [Ohshiro 2014]
Natural substrates and products in Acinetobacter sp. SA-134: L-fucose + NADP+ -> L-fuconolactone + NADPH + H+ (100% activity) [Ohshiro 2014]
Substrates and products in Acinetobacter sp. SA-134: D-arabinose + NADP+ -> D-arabinolactone + NADPH + H+ (good substrate with 65% activity compared to L-fucose) [Ohshiro 2014]; L-fucose + NAD+ -> L-fuconolactone + NADH + H+ [Ohshiro 2014]; L-fucose + NADP+ -> L-fuconolactone + NADPH + H+ (good substrate) [Ohshiro 2014]; no activity with D-glucose, D-fructose, D-galactose, L-arabinose, D-mannose, L-rhamnose, D-xylose, maltose, sucrose, and lactose [Ohshiro 2014]

Protein in Saccharolobus solfataricus P2: araDH (Q97YM2) [Brouns 2007, Brouns 2006]
Substrates and products in Saccharolobus solfataricus P2: 6-deoxy-L-galactose + NAD+ -> 6-deoxy-L-galactono-1,5-lactone + NADH (i.e. L-fucose. The enzyme is specific for sugars with D-arabinose-type hydroxyl group stereo-configurations at C3 and C4. This configuration is shared among the hexoses L-fucose (6-deoxy-L-galactose) and L-galactose, and the pentose D-ribose. Although the highest activity is observed with L-fucose in combination with NAD+, the remaining sugars are oxidized at higher rates using NADP+) [Brouns 2007]; 6-deoxy-L-galactose + NAD+ -> 6-deoxy-L-galactono-1,5-lactone + NADH (i.e. L-fucose) [Brouns 2006]

Protein in Pseudomonas sp. No. 1143: No. 1143 [Bakke 2002]
Substrates and products in Pseudomonas sp. No. 1143: fuconolactone + NADPH + H+ -> L-fucose + NADP+ [Bakke 2002]

Protein in Pseudomonas sp. 1143: fdh (Q52472) [Seydametova 2019]

References:
[Itoh 1994] Itoh, H.; Miyoshi, T.; Yoshino, A.; Shiragami, K.; Izumori, K. Purification and characterization of L-fucose dehydrogenase from Agrobacterium tumefaciens K-28 (1994), J. Ferment. Bioeng., 77, 100-102.
[Yamamoto-Otake 1994] Yamamoto-Otake, H.; Nakano, E.; Koyama, Y. Cloning and sequencing of the L-fucose dehydrogenase gene from Pseudomonas sp. no. 1143 (1994), Biosci. Biotechnol. Biochem., 58, 2281-2282.
[Tsuji 1992] Tsuji, Y.; Koike, A.; Yamamoto, K.; Tochikura, T. Purification and some properties of L-fucose dehydrogenase from Agrobacterium radiobacter and its application to the assay of bound-fucose in glycoconjugates (1992), Biochim. Biophys. Acta, 1117, 167-173.
[Guimaraes 1989] Guimaraes, M.F.; Veiga, L.A. Purification and general properties of L-fucose dehydrogenase from Pullularia pullulans (1989), Arq. Biol. Tecnol. (Curitiba), 32, 575-587.
[Sasajima 1979] Sasajima, K.I.; Sinskey, A.J. Oxidation of L-glucose by a pseudomonad (1979), Biochim. Biophys. Acta, 571, 120-126.
[Mobley 1978] Mobley, P.W.; Metzger, R.P. The physical properties of NAD-dependent L-fucose dehydrogenase from sheep liver (1978), Arch. Biochem. Biophys., 186, 184-188.
[Mobley 1975] Mobley, P.W.; Metzger, R.P.; Wick, A.N.; Methods Enzymol. 41B, 173-177 (1975) L-Fucose dehydrogenase from sheep liver
[Endo 1979] Endo, M.; Hiyama, N. Isolation and characterization of L-fucose dehydrogenase from rabbit liver (1979), J. Biochem., 86, 1559-1565.
[Schacter 1969] Schacter, H.; Sarney, J.; McGuire, E.J.; Roseman, S. Isolation of diphosphopyridine nucleotide-dependent L-fucose dehydrogenase from pork liver (1969), J. Biol. Chem., 244, 4785-4792.
[Bakke 2002] Bakke, M.; Furukawa, K.; Kajiyama, N. Improvement in thermal stability of L-fucose dehydrogenase by chemical modification and additives for use as an NADPH recycling reagent (2002), Biotechnol. Lett., 24, 1075-1078.
[Brouns 2007] Brouns, S.J.; Turnbull, A.P.; Willemen, H.L.; Akerboom, J.; van der Oost, J. Crystal structure and biochemical properties of the D-arabinose dehydrogenase from Sulfolobus solfataricus (2007), J. Mol. Biol., 371, 1249-1260.
[Brouns 2006] Brouns, S.J.; Walther, J.; Snijders, A.P.; van de Werken, H.J.; Willemen, H.L.; Worm, P.; de Vos, M.G.; Andersson, A.; Lundgren, M.; Mazon, H.F.; van den Heuvel, R.H.; Nilsson, P.; Salmon, L.; de Vos, W.M.; Wright, P.C.; Bernander, R.; van der Oost, J. Identification of the missing links in prokaryotic pentose oxidation pathways: evidence for enzyme recruitment (2006), J. Biol. Chem., 281, 27378-27388.
[Ohshiro 2014] Ohshiro, T.; Morita, N. Production and characterization of L-fucose dehydrogenase from newly isolated Acinetobacter sp. strain SA-134 (2014), Prep. Biochem. Biotechnol., 44, 382-391.
[Seydametova 2019] Seydametova, E.; Shin, J.; Yu, S.H.; Kim, C.; Kim, H.; Park, Y.J.; Yang, J.K.; Cho, S.; Kim, H.R.; Moon, S.O.; Ban, C.; Kweon, D.H. Development of a quantitative assay for 2'-fucosyllactose via one-pot reaction with alpha1,2-fucosidase and L-fucose dehydrogenase (2019), Anal. Biochem., 582, 113358 .